Pathway figure: Salinomycin: A Novel Anti-Cancer Agent with Known Anti-Coccidial Activities
Paper: Salinomycin: A Novel Anti-Cancer Agent with Known Anti-Coccidial Activities. Shuang Zhou, et al. Curr Med Chem. ;20(33):4095-4101. PMC4102832, F2
Automatic matches of the figure's words to Homo sapiens gene names (unchecked): LRP6, GSK3B, H2AX, CTNNB1

Caption: Salinomycin exerts its inhibition on Wnt signaling pathway through its suppression on the phosphorylation of LRP6 and the expression of β-catenin and p-GSK-3β. It also induces the production of ROS and mitochondrial membrane depolarization, which consequently results in the activation of caspase-3, the induction of PARP-1 cleavage, and the elicitation of DNA damage. These events subsequently induce tumor cell death and inhibit cancer cell growth. Moreover, salinomycin is able to induce autophagic cell death, inhibit NF-κB pathway, and activate p38 MAPK pathway through so far unclear mechanisms [–, , , , , , ].
